MNXR193548: reaction in the MetaNetX namespace

Reaction: UDP (MNXM1102128) + alpha-D-Gal-(1->4)-beta-D-Gal-(1->3)-alpha-D-GalNAc-diphospho-ditrans,octacis-undecaprenol (MNXM1132620) + H(+) (MNXM1) = UDP-alpha-D-galactose (MNXM1104754) + beta-D-Gal-(1->3)-alpha-D-GalNAc-PP-Und (MNXM148965)
Mass and charge balanced.
Compounds:
- UDP (MNXM1102128; chebi:58223), C9H11N2O12P2, charge -3, SMILES O=C1C=CN([C@@H]2O[C@H](COP(=O)([O-])OP(=O)([O-])[O-])[C@@H](O)[C@H]2O)C(=O)N1
- alpha-D-Gal-(1->4)-beta-D-Gal-(1->3)-alpha-D-GalNAc-diphospho-ditrans,octacis-undecaprenol (MNXM1132620; metacycM:CPD-23891), C75H123NO22P2, charge -2, SMILES CC(=O)N[C@H]1[C@@H](OP(=O)([O-])OP(=O)([O-])OC/C=C(/C)CC/C=C(/C)CC/C=C(/C)CC/C=C(/C)CC/C=C(/C)CC/C=C(/C)CC/C=C(/C)CC/C=C(/C)CC/C=C(\C)CC/C=C(\C)CCC=C(C)C)O[C@H](CO)[C@H](O)[C@@H]1O[C@@H]1O[C@H](CO)[C@H](O[C@H]2O[C@H](CO)[C@H](O)[C@H](O)[C@H]2O)[C@H](O)[C@H]1O
- H(+) (MNXM1; mnx:PROTON), H, charge 1, SMILES [H+]
- UDP-alpha-D-galactose (MNXM1104754; chebi:66914), C15H22N2O17P2, charge -2, SMILES O=C1C=CN([C@@H]2O[C@H](COP(=O)([O-])OP(=O)([O-])O[C@H]3O[C@H](CO)[C@H](O)[C@H](O)[C@H]3O)[C@@H](O)[C@H]2O)C(=O)N1
- beta-D-Gal-(1->3)-alpha-D-GalNAc-PP-Und (MNXM148965; metacycM:CPD-16883), C69H113NO17P2, charge -2, SMILES CC(=O)N[C@H]1[C@@H](OP(=O)([O-])OP(=O)([O-])OC/C=C(/C)CC/C=C(/C)CC/C=C(/C)CC/C=C(/C)CC/C=C(/C)CC/C=C(/C)CC/C=C(/C)CC/C=C(/C)CC/C=C(\C)CC/C=C(\C)CCC=C(C)C)O[C@H](CO)[C@H](O)[C@@H]1O[C@@H]1O[C@H](CO)[C@H](O)[C@H](O)[C@H]1O
EC numbers: 2.4.1

The same reaction in each source database:
- MetaCyc RXN-21939: UDP-alpha-D-galactose + beta-D-Gal-(1->3)-alpha-D-GalNAc-PP-Und => UDP + alpha-D-Gal-(1->4)-beta-D-Gal-(1->3)-alpha-D-GalNAc-diphospho-ditrans,octacis-undecaprenol + H+
